Engineering anti-cancer nanovaccine based on antigen cross-presentation
Engineering anti-cancer nanovaccine based on antigen cross-presentation. Vaishnavi U. Warrier, et al. Biosci Rep. 2019 Oct 30;39(10):BSR20193220. PMC6822533, F1

Vacuolar and Cytosolic cross-presentation pathways inside a DC: (1) Antigens internalized through phagocytosis or receptor-mediated endocytosis are properly degraded in the endosomes due to varying pH and different proteases. (2) Antigen is loaded on to recycled MHC I in the phagosome. (3) The recycling of MHC I is mediated through Rab11a in Toll-like receptor (TLR) controlled process with the help of SNAP23 dependent on MyD88 signaling. (4) Alternatively, antigens processed under the cytosolic pathway are translocated to the cytosol via phagosomal disruption through NOX-2 complex and through Sec 61 translocon. (5) The antigens are lysed by proteasome complex. (6) Lysed antigens are transported to the ER via TAP transporter and further trimmed by ERAP and loaded on to MHC I. (7) Antigenic peptide in the cytosol after proteasomal degradation may also get retransported into phagosome through TAP which is further trimmed by IRAP and presented on to recycled MHC-I molecule. (8) TAP molecule is transported from ER with the help of Sec22b protein resident of the ERGIC that interacts with Syntaxin 4 on phagosome. Abbreviation: ERGIC, ER-Golgi intermediate compartment.

Candidate Homo sapiens genes, from OCR of the figure and alias matching: RAB11A, SEC22B, FER
